Possible Homo sapiens genes, matched automatically to the figure's text: IFNG, GZMB, CCL5, CXCL10, TBK1, IRF3
Possible Mus musculus genes, matched automatically to the figure's text: Ifng, Gzmb, Ccl5, Cxcl10, Tbk1, Irf3

Caption: Inhibition of components of the RSR ultimately leads to cell cycle checkpoint abrogation and inappropriate mitotic entry of cells with unresolved DNA damage. This culminates in mitotic catastrophe and resultant micronuclei formation. Cytosolic DNA fragments released bind to and activate the cytosolic DNA sensor cGAS, which binds to the adaptor STING. When activated, STING translocates into Golgi body compartments and activates TBK1, which phosphorylates IRF3. IRF3 enters the nucleus to facilitate transcription of Type I interferon, TNFα, and interleukins. Type I interferon upregulates chemokines CCL5 and CXCL10, which encourage effector T cell infiltration into the tumor. Created with Biorender.com. Abbreviations: ATM, ataxia telangiectasia-mutated; ATR, ATM and rad3-related; CCL5, chemokine ligand 5; CDC25, cell division cycle 25; CHK, checkpoint kinase; CXCL10, C-X-C motif chemokine ligand 10; DSB, double strand break; cGAS, cyclic GMP-AMP synthase; G1, gap 1; G2, gap 2; IRF3, interferon regulatory factor 3; M, mitosis; RSR, replication stress response; S, synthesis; SSB, single strand break; STING, stimulator of interferon genes; TBK1, tank binding kinase 1; WEE1, WEE1-like protein kinase.
Paper: Targeting the Replication Stress Response through Synthetic Lethal Strategies in Cancer Medicine. Natalie Y.L. Ngoi, et al. Trends Cancer. ;7(10):930-957. PMC8458263, F2
Pathway figure: RSR blockade stimulates innate anti-tumor immunity through the cGAS-STING pathway
